MNXR187407: reaction in the MetaNetX namespace

Reaction: ATP + Reduced-ferredoxins + Co2-MtbC-Proteins + H2O = ADP + Oxidized-ferredoxins + a [Co(I) dimethylamine-specific corrinoid protein] + phosphate
Mass and charge balanced.

The same reaction in each source database:
- ModelSEED rxn47371: H2O + ATP + Co2-MtbC-Proteins + Reduced-ferredoxins = ADP + Phosphate + H+ + MtbC-Proteins + Oxidized-ferredoxins
